# IL1RN
Type: protein
Organism: Homo sapiens
Identifier: P18510
Protein name: Interleukin-1 receptor antagonist protein

Curated causal relations that act on it:
1. IL10 (Interleukin-10) increases the expression of IL1RN by transcriptional regulation (indirect).
  Evidence (PMID 20032313; Homo sapiens): The interleukin 1 receptor antagonist (IL-1ra) is an important negative regulator of the inflammatory response, whose genetic deficiency has been recently shown to cause a severe autoinflammatory syndrome in humans. In this study we characterized the molecular mechanisms whereby interleukin 10 (IL-10) potentiates IL-1ra transcription in LPS-stimulated monocytes and neutrophils.
2. NfKb-p65/p50 (complex: NFKB1, RELA) increases the expression of IL1RN by transcriptional regulation (indirect).
  Evidence (PMID 20032313; Homo sapiens, neutrophil, monocyte): The interleukin 1 receptor antagonist (IL-1ra) is an important negative regulator of the inflammatory response, whose genetic deficiency has been recently shown to cause a severe autoinflammatory syndrome in humans. In this study we characterized the molecular mechanisms whereby interleukin 10 (IL-10) potentiates IL-1ra transcription in LPS-stimulated monocytes and neutrophils.
3. STAT3 (Signal transducer and activator of transcription 3) increases the expression of IL1RN by transcriptional regulation (indirect).
  Evidence (PMID 20032313; Homo sapiens, neutrophil, monocyte): The interleukin 1 receptor antagonist (IL-1ra) is an important negative regulator of the inflammatory response, whose genetic deficiency has been recently shown to cause a severe autoinflammatory syndrome in humans. In this study we characterized the molecular mechanisms whereby interleukin 10 (IL-10) potentiates IL-1ra transcription in LPS-stimulated monocytes and neutrophils. our findings uncover a novel mechanism whereby IL-10-activated STAT3 modulates IL-1ra transcription in LPS-treated phagocytes by making IL-1ra promoter accessible to readily available nuclear NF-kappaB.